LEUKEMIA, ACUTE MYELOID, SUSCEPTIBILITY TO
Organism: Homo sapiens
Source: DisGeNet, disease

Members (4):
1. CEBPA, JAK2, SETBP1, SETD2